1-stearoyl-2-oleoyl-sn-glycerol 3-phosphate (cpd33308) in ModelSEED biochemistry

formula C39H73O8P, charge -2, mass 700.975; SMILES CCCCCCCC/C=C\CCCCCCCC(=O)O[C@H](COC(=O)CCCCCCCCCCCCCCCCC)COP(=O)([O-])[O-]; InChIKey HHMKVXGZZUOMHM-XZRWTQCASA-L

Synonyms: (2R)-3-(octadecanoyloxy)-2-[(9Z)-octadec-9-enoyloxy]propyl phosphate; 1-C18:0-2-C18:1(omega-9)-phosphatidate; 1-octadecanoyl-2-(9Z)-octadecenoyl-sn-glycero-3-phosphate(2-); 1-octadecanoyl-2-(9Z-octadecenoyl)-sn-glycero-3-phosphate

MetaCyc CPD-17319; ChEBI 74560

Formed in:
- 2 H+ + 1-octadecanoyl-sn-glycerol 3-phosphate + Oleoyl-ACPs <=> ACP + 1-stearoyl-2-oleoyl-sn-glycerol 3-phosphate (rxn43809)
- Oleoyl-CoA + 1-octadecanoyl-sn-glycerol 3-phosphate <=> CoA + 1-stearoyl-2-oleoyl-sn-glycerol 3-phosphate (rxn50622)
- ATP + 1-octadecanoyl-2-(9Z-octadecenoyl)-sn-glycerol <=> ADP + H+ + 1-stearoyl-2-oleoyl-sn-glycerol 3-phosphate (rxn51729)
Consumed in:
- H2O + 1-stearoyl-2-oleoyl-sn-glycerol 3-phosphate => Phosphate + 1-octadecanoyl-2-(9Z-octadecenoyl)-sn-glycerol (rxn51696)
- CTP + H+ + 1-stearoyl-2-oleoyl-sn-glycerol 3-phosphate <=> PPi + 1-octadecanoyl-2-(9Z-octadecenoyl)-sn-glycero-3-cytidine-5'-diphosphate (rxn52134)